Compound: Difloxacin
KEGG compound C11234

Properties:
  Formula: C21H19F2N3O3
  Exact mass: 399.1394
  Mol weight: 399.39

Comment:
  Same as: D07828

Cross-references:
  CAS: 98106-17-3
  PubChem: 13413
  ChEBI: 4537
  NIKKAJI: J22.039F
